1-(1-alkenyl)-sn-glycero-3-phosphocholine aldehydohydrolase
KEGG reaction R02745

## Equation
1-(1-Alkenyl)-sn-glycero-3-phosphocholine + H2O <=> Aldehyde + sn-Glycero-3-phosphocholine

## Compounds
- H2O (C00001, H2O)
- Aldehyde (C00071, CHOR)
- sn-Glycero-3-phosphocholine (C00670, C8H21NO6P)
- 1-(1-Alkenyl)-sn-glycero-3-phosphocholine (C04517, C10H22NO6PR)

## Substrate-product pairs
- sn-Glycero-3-phosphocholine / 1-(1-Alkenyl)-sn-glycero-3-phosphocholine (RC00199)

## Pathways
- Ether lipid metabolism (map00565)

## Enzymes
- 3.3.2.6 leukotriene-A4 hydrolase (EC 3.3.2.2)

## Orthologs
- alkenylglycerophosphocholine hydrolase (TMEM86, K18575): human TMEM86A, TMEM86B

## Cross-references
- RHEA: 22547
